L-leucine biosynthesis in Thermococcus kodakarensis (strain ATCC BAA-918 / JCM 12380 / KOD1) (Pyrococcus kodakaraensis (strain KOD1))

Class: Amino-acid biosynthesis

Sub-pathway: L-leucine from 3-methyl-2-oxobutanoate
Step 2 of 4: 3-isopropylmalate dehydratase large subunit, gene leuC (TK0282), UniProt Q5JFV6, EC 4.2.1.33
  (2R,3S)-3-isopropylmalate = (2S)-2-isopropylmalate [RHEA:32287]
  Cofactors: [4Fe-4S] cluster
  Evidence for the pathway: by sequence model
Step 2 of 4: 3-isopropylmalate dehydratase small subunit, gene leuD (TK0281), UniProt Q5JFV7, EC 4.2.1.33
  (2R,3S)-3-isopropylmalate = (2S)-2-isopropylmalate [RHEA:32287]
  Function: Catalyzes the isomerization between 2-isopropylmalate and 3-isopropylmalate, via the formation of 2-isopropylmaleate.
  Evidence for the pathway: by sequence model
